A biosynthetic gene cluster
Organism: Streptomyces neyagawaensis (NCBI taxon 42238)
Biosynthetic class: PKS
Locus: DQ149987.1
Annotation: completeness unknown, quality questionable.

Genes, in cluster order
AAZ94383.1 (921 aa, - strand): putative LuxR class regulator. predicted role: regulatory
AAZ94384.1 (368 aa, - strand): hypothetical protein
AAZ94385.1 (320 aa, - strand): putative malonyl transferase. predicted role: biosynthetic, additional; domain order PKS_AT
conA (AAZ94386.1; 2841 aa, + strand): modular polyketide synthase. predicted role: biosynthetic; domain order PKS_KS(Hybrid-KS) - PKS_AT - ACP - PKS_KS(Modular-KS) - PKS_AT - PKS_DH - PKS_KR - PKS_PP
conB (AAZ94387.1; 4825 aa, + strand): modular polyketide synthase. predicted role: biosynthetic; domain order PKS_KS(Modular-KS) - PKS_AT - PKS_KR - ACP - PKS_KS(Modular-KS) - PKS_AT - PKS_KR - PKS_PP - PKS_KS(Modular-KS) - PKS_AT - PKS_KR - PKS_PP - PKS_Docking_Cterm
conC (AAZ94388.1; 4970 aa, + strand): modular polyketide synthase. predicted role: biosynthetic; domain order PKS_Docking_Nterm - PKS_KS(Modular-KS) - PKS_AT - PKS_KR - PKS_PP - PKS_KS(Modular-KS) - PKS_AT - PKS_KR - PKS_PP - PKS_KS(Modular-KS) - PKS_AT - PKS_DH - PKS_KR - PKS_PP - PKS_Docking_Cterm
conD (AAZ94389.1; 3982 aa, + strand): modular polyketide synthase. predicted role: biosynthetic; domain order PKS_Docking_Nterm - PKS_KS(Modular-KS) - PKS_AT - PKS_DH - PKS_KR - ACP - PKS_KS(Modular-KS) - PKS_AT - PKS_DH - PKS_ER - PKS_KR - PKS_PP - PKS_Docking_Cterm
conE (AAZ94390.1; 5006 aa, + strand): modular polyketide synthase. predicted role: biosynthetic; domain order PKS_Docking_Nterm - PKS_KS(Modular-KS) - PKS_AT - PKS_KR - ACP - PKS_KS(Modular-KS) - PKS_AT - PKS_KR - ACP - PKS_KS(Modular-KS) - PKS_AT - PKS_DH - PKS_KR - PKS_PP - PKS_Docking_Cterm
conF (AAZ94391.1; 2056 aa, + strand): modular polyketide synthase. predicted role: biosynthetic; domain order PKS_KS(Modular-KS) - PKS_AT - PKS_DH - PKS_KR - ACP - Thioesterase
AAZ94392.1 (290 aa, + strand): methoxymalonate biosynthesis protein. predicted role: biosynthetic, additional
AAZ94393.1 (92 aa, + strand): methoxymalonate biosynthesis protein. predicted role: biosynthetic, additional; domain order PP-binding
AAZ94394.1 (371 aa, + strand): methoxymalonate biosynthesis protein. predicted role: biosynthetic, additional; domains Acyl-CoA_dh_N, Acyl-CoA_dh_M, Acyl-CoA_dh_1
AAZ94395.1 (380 aa, + strand): methoxymalonate biosynthesis protein. predicted role: biosynthetic, additional; domain order FkbH
AAZ94396.1 (326 aa, - strand): putative TDP-glucose 4,6-dehydratase. predicted role: biosynthetic, additional; domain order NAD_binding_4
AAZ94397.1 (302 aa, - strand): TDP glucose synthase. predicted role: biosynthetic, additional; domains NTP_transf_3
AAZ94398.1 (670 aa, - strand): putative carbamoyltransferase. predicted role: biosynthetic, additional; domains Carbam_trans_N
AAZ94399.1 (247 aa, - strand): 4-ketoreductase. predicted role: biosynthetic, additional; domains RmlD_sub_bind
AAZ94400.1 (349 aa, - strand): 3-ketoreductase. predicted role: biosynthetic, additional
AAZ94401.1 (500 aa, - strand): 2,3-dehydratase
AAZ94402.1 (417 aa, - strand): glycosyltransferase. predicted role: biosynthetic, additional; domains Glyco_transf_28
AAZ94403.1 (222 aa, - strand): methoxymalonate biosynthesis protein. predicted role: biosynthetic, additional; domains Methyltransf_3, PCMT
AAZ94404.1 (107 aa, - strand): hypothetical protein
AAZ94405.1 (270 aa, - strand): thioesterase. predicted role: biosynthetic, additional; domain order Thioesterase
AAZ94406.1 (285 aa, + strand): phosphoesterase
AAZ94407.1 (226 aa, + strand): phosphopantatheinyl transferase. predicted role: biosynthetic, additional; domain order ACPS
AAZ94408.1 (701 aa, + strand): putative regulator. predicted role: regulatory
AAZ94409.1 (470 aa, + strand): crotonyl CoA reductase. predicted role: biosynthetic, additional; domain order PKS_ER
AAZ94410.1 (287 aa, + strand): hydroxybutyryl CoA reductase. predicted role: biosynthetic, additional

References: doi:10.7164/antibiotics.37.1333, doi:10.1099/mic.0.28194-0, doi:10.7164/antibiotics.37.1738

This cluster makes concanamycin A (MIBiG BGC0000040).

Compounds
concanamycin A: C46H75NO14, 865.5188 Da; SMILES [H][C@@]1(OC(=O)\C(OC)=C\C(\C)=C\[C@@H](C)[C@@H](O)[C@@H](CC)[C@@H](O)[C@H](C)C\C(C)=C\C=C\[C@@H]1OC)[C@@H](C)[C@@H](O)[C@H](C)[C@@]1(O)C[C@@H](O[C@H]2C[C@@H](O)[C@H](OC(N)=O)[C@@H](C)O2)[C@H](C)[C@H](O1)\C=C\C; structure evidence: Mass spectrometry [doi:10.7164/antibiotics.37.1333, doi:10.1099/mic.0.28194-0, doi:10.7164/antibiotics.37.1738]; database ids npatlas:NPA014456, pubchem:6917059